Organism: Pseudomonas aeruginosa PAO1
Location: Unknown
Specific function: RNA binding, phenylalanine-tRNA ligase activity

Gene Ontology
Function: RNA binding; phenylalanine-tRNA ligase activity

Protein: hypothetical protein (PA4181)